A biochemical reaction

Equation
UDP-glucose + Phloretin <=> UDP + Phlorizin

Compounds
  UDP (C00015, C9H14N2O12P2)
  UDP-glucose (C00029, C15H24N2O17P2)
  Phloretin (C00774, C15H14O5)
  Phlorizin (C01604, C21H24O10)

Substrate-product pairs
  UDP / UDP-glucose (RC00005)
  Phloretin / Phlorizin (RC00171)

Pathways
  Flavonoid biosynthesis (map00941)
  Biosynthesis of secondary metabolites (map01110)

Name of this reaction: UDP-alpha-D-glucose:phloretin 2'-O-D-glucosyltransferase
KEGG reaction R12088

Enzymes
  phlorizin synthase (EC 2.4.1.357)

Orthologs
  phlorizin synthase (PGT1, K22845)

Cross-references
  RHEA: 51579
